TP53 Regulates Transcription of DNA Repair Genes (SBML model, repository LucaSforza/apricopt-sbml2sim) (part 2 of 2)

Organism: Homo sapiens
Publication: PMID 10984493, PMID 11350971, PMID 15781865, PMID 11971958, PMID 9063748, PMID 11988847, PMID 25712099, PMID 22012619, PMID 24662513, PMID 25429106, PMID 22988298, PMID 23139867, PMID 12771027, PMID 12170774, PMID 20096807, PMID 9858527, PMID 18187580, PMID 26773055
Annotated as: Reactome R-HSA-6796648

Several DNA repair genes contain p53 response elements and their transcription is positively regulated by TP53 (p53). TP53-mediated regulation probably ensures increased protein level of DNA repair genes under genotoxic stress.TP53 directly stimulates transcription of several genes involved in DNA mismatch repair, including MSH2 (Scherer et al. 2000, Warnick et al. 2001), PMS2 and MLH1 (Chen and Sadowski 2005). TP53 also directly stimulates transcription of DDB2, involved in nucleotide excision repair (Tan and Chu 2002), and FANCC, involved in the Fanconi anemia pathway that repairs DNA interstrand crosslinks (Liebetrau et al. 1997). Other p53 targets that can influence DNA repair functions are RRM2B (Kuo et al. 2012), XPC (Fitch et al. 2003), GADD45A (Amundson et al. 2002), CDKN1A (Cazzalini et al. 2010) and PCNA (Xu and Morris 1999). Interestingly, the responsiveness of some of these DNA repair genes to p53 activation has been shown in human cells but not for orthologous mouse genes (Jegga et al. 2008, Tan and Chu 2002). Contrary to the positive modulation of nucleotide excision repair (NER) and mismatch repair (MMR), p53 can negatively modulate base excision repair (BER), by down-regulating the endonuclease APEX1 (APE1), acting in concert with SP1 (Poletto et al. 2016).Expression of several DNA repair genes is under indirect TP53 control, through TP53-mediated stimulation of cyclin K (CCNK) expression (Mori et al. 2002). CCNK is the activating cyclin for CDK12 and CDK13 (Blazek et al. 2013). The complex of CCNK and CDK12 binds and phosphorylates the C-terminal domain of the RNA polymerase II subunit POLR2A, which is necessary for efficient transcription of long DNA repair genes, including BRCA1, ATR, FANCD2, FANCI, ATM, MDC1, CHEK1 and RAD51D. Genes whose transcription is regulated by the complex of CCNK and CDK12 are mainly involved in the repair of DNA double strand breaks and/or the Fanconi anemia pathway (Blazek et al. 2011, Cheng et al. 2012, Bosken et al. 2014, Bartkowiak and Greenleaf 2015, Ekumi et al. 2015).

7. TP53 stimulates CCNK expression: CCNK Gene [nucleoplasm] => CCNK [nucleoplasm]
   stimulator: p-S15,S20-TP53 Tetramer:CCNK Gene [nucleoplasm]
   rate = species_6796650^10 / (k_activator_modifierspeciesreference_6796647_positiveregulator_6796650^10 + species_6796650^10) * k_forcat_reaction_6796647 * species_6796652
   Reactome R-HSA-6796647, PMID 11988847
   TP53 (p53) binding to the p53 response element in the first intron of the CCNK (cyclin K) gene stimulates CCNK transcription (Mori et al. 2002).
8. TP53 binds the MLH1 gene: MLH1 Gene [nucleoplasm] + p-S15,S20-TP53 Tetramer [nucleoplasm] => p-S15,S20-TP53 Tetramer:MLH1 Gene [nucleoplasm]
   rate = k_forcat_reaction_6806413 * species_6806585 * species_3222171
   Reactome R-HSA-6806413, PMID 15781865
   TP53 (p53) binds the p53 response element in the first intron of the MLH1 gene (Chen and Sadowski 2005).
9. CCNK binds CDK13: CDK13 [nucleoplasm] + CCNK [nucleoplasm] => CCNK:CDK13 [nucleoplasm]
   rate = k_forcat_reaction_6797100 * species_6797014 * species_6796619
   Reactome R-HSA-6797100, PMID 22012619
   Cyclin K (CCNK) forms a complex with CDK13 (Blazek et al. 2011).
10. TP53 and AP-1 bind the MSH2 promoter: MSH2 Gene [nucleoplasm] + AP-1 [nucleoplasm] + p-S15,S20-TP53 Tetramer [nucleoplasm] => AP-1:p-S15,S20-TP53 Tetramer:MSH2 Gene [nucleoplasm]
   rate = k_forcat_reaction_6806412 * species_6806564 * species_6806560 * species_3222171
   Reactome R-HSA-6806412, PMID 10984493, PMID 11350971
   TP53 (p53) binds to the p53 response element in the promoter of the MSH2 gene. The p53 response element is flanked by two AP-1 sites. The AP-1 transcription factor complex binds the MSH2 promoter cooperatively with TP53 (Scherer et al. 2000). An additional p53 response element in closer proximity to the MSH2 transcription start site has been reported that does not involve a nearby AP-1 binding site (Warnick et al. 2001).
11. TP53 binds the CCNK gene: CCNK Gene [nucleoplasm] + p-S15,S20-TP53 Tetramer [nucleoplasm] => p-S15,S20-TP53 Tetramer:CCNK Gene [nucleoplasm]
   rate = k_forcat_reaction_6796649 * species_6796652 * species_3222171
   Reactome R-HSA-6796649, PMID 11988847
   TP53 (p53) binds p53 response element located in the first intron of the CCNK (cyclin K) gene (Mori et al. 2002).
12. CCNK binds CDK12: CDK12 [nucleoplasm] + CCNK [nucleoplasm] => CCNK:CDK12 [nucleoplasm]
   rate = k_forcat_reaction_6797090 * species_6797012 * species_6796619
   Reactome R-HSA-6797090, PMID 22012619
   Cyclin K (CCNK) forms a complex with CDK12 (Blazek et al. 2011).
13. CCNK:CDK12 binds RNA Pol II at DNA repair genes: Elongation Complex at DNA Repair Genes [nucleoplasm] + CCNK:CDK12 [nucleoplasm] => CCNK:CDK12:Elongation Complex at DNA Repair Genes [nucleoplasm]
   rate = k_forcat_reaction_6797616 * species_6797611 * species_6797095
   Reactome R-HSA-6797616, PMID 22012619, PMID 25712099, PMID 25429106, PMID 25561469
   The complex of CDK12 and CCNK (cyclin K) associates with the RNA polymerase II (RNA Pol II) elongation complex at DNA repair genes encoding long primary transcripts, such as BRCA1, ATR, FANCI, FANCD2, ATM, MDC1, CHEK1, RAD51D and APEX1 (Blazek et al. 2011, Bartkowiak and Greenleaf 2015, Ekumi et al. 2015, Liang et al. 2015).
14. TP53 binds the FANCC gene: FANCC Gene [nucleoplasm] + p-S15,S20-TP53 Tetramer [nucleoplasm] => p-S15,S20-TP53 Tetramer:FANCC Gene [nucleoplasm]
   rate = k_forcat_reaction_6806419 * species_6806593 * species_3222171
   Reactome R-HSA-6806419, PMID 9063748
   TP53 (p53) binds the p53 response element in the promoter of the FANCC (Fanconi anemia group C) gene (Liebetrau et al. 1997).
15. CDK12 stimulates expression of DNA repair genes: DNA repair genes regulated by CDK12 [nucleoplasm] => BRCA1, ATR, FANCD2, FANCI, ATM, MDC1, CHEK1, RAD51D [nucleoplasm]
   stimulator: CCNK:CDK12:CDK12-Phosphorylated Elongation Complex at DNA repair genes [nucleoplasm]
   rate = species_6797602^10 / (k_activator_modifierspeciesreference_6797712_positiveregulator_6797602^10 + species_6797602^10) * k_forcat_reaction_6797712 * species_6797615
   Reactome R-HSA-6797712, PMID 25561469, PMID 25429106, PMID 25712099, PMID 22012619, PMID 24662513, PMID 24554720
   CDK12-mediated phosphorylation of the C-terminal domain (CTD) of the RNA polymerase II (RNA Pol II) subunit POLR2A (Rpb1) positively regulates transcription and, hence, expression of a set of DNA repair genes that encode long primary transcripts. CDK12, in complex with the TP53-regulated CCNK (cyclin K), phosphorylates POLR2A that was pre-phosphorylated by the CDK9-containing complex P-TEFb. CDK12-mediated phosphorylation of POLR2A is thought to increase the processivity of the RNA Pol II, enabling efficient transcription of long DNA repair genes (Blazek et al. 2011, Cheng et al. 2012, Bosken et al. 2014, Bartkowiak and Greenleaf 2015). CDK12 was shown to colocalize with the RNA Pol II complex at FANCD2, FANCI, ATM, CHEK1, MDC1, RAD51D and ATR gene loci (Ekumi et al. 2015) and to be necess
16. TP53 stimulates DDB2 expression: DDB2 Gene [nucleoplasm] => DDB2 [nucleoplasm]
   stimulator: p-S15,S20-TP53 Tetramer:DDB2 Gene [nucleoplasm]
   rate = species_6806601^10 / (k_activator_modifierspeciesreference_6806423_positiveregulator_6806601^10 + species_6806601^10) * k_forcat_reaction_6806423 * species_6806606
   Reactome R-HSA-6806423, PMID 11971958
   TP53 (p53) stimulates transcription of the DDB2 gene, involved in nucleotide excision repair, by binding to the p53 response element in the 5'UTR-encoding region of the DDB2 gene (Tan and Chu 2002).
17. TP53 stimulates FANCC expression: FANCC Gene [nucleoplasm] => FANCC [nucleoplasm]
   stimulator: p-S15,S20-TP53 Tetramer:FANCC Gene [nucleoplasm]
   rate = species_6806590^10 / (k_activator_modifierspeciesreference_6806425_positiveregulator_6806590^10 + species_6806590^10) * k_forcat_reaction_6806425 * species_6806593
   Reactome R-HSA-6806425, PMID 9063748
   TP53 (p53) stimulates transcription of the FANCC (Fanconi anemia group C) gene, involved in the Fanconi anemia pathway that repairs DNA interstrand crosslinks, by binding to the p53 response element in the FANCC promoter (Liebetrau et al. 1997).
18. Degredate the output species of the pathway: species_6796650: p-S15,S20-TP53 Tetramer:CCNK Gene [nucleoplasm] => (nothing)
   rate = scale_parameter * k_output_species_6796650 * species_6796650
19. Degredate the output species of the pathway: species_6806590: p-S15,S20-TP53 Tetramer:FANCC Gene [nucleoplasm] => (nothing)
   rate = scale_parameter * k_output_species_6806590 * species_6806590
20. Degredate the output species of the pathway: species_6797094: CCNK:CDK13 [nucleoplasm] => (nothing)
   rate = scale_parameter * k_output_species_6797094 * species_6797094
21. Degredate the output species of the pathway: species_6806584: p-S15,S20-TP53 Tetramer:MLH1 Gene [nucleoplasm] => (nothing)
   rate = scale_parameter * k_output_species_6806584 * species_6806584
22. Degredate the output species of the pathway: species_419530: FANCC [nucleoplasm] => (nothing)
   rate = scale_parameter * k_output_species_419530 * species_419530
23. Degredate the output species of the pathway: species_6806574: p-S15,S20-TP53 Tetramer:PMS2 Gene [nucleoplasm] => (nothing)
   rate = scale_parameter * k_output_species_6806574 * species_6806574
24. Degredate the output species of the pathway: species_912495: MLH1 [nucleoplasm] => (nothing)
   rate = scale_parameter * k_output_species_912495 * species_912495
25. Degredate the output species of the pathway: species_6806565: AP-1:p-S15,S20-TP53 Tetramer:MSH2 Gene [nucleoplasm] => (nothing)
   rate = scale_parameter * k_output_species_6806565 * species_6806565
26. Degredate the output species of the pathway: species_5357525: MSH2 [nucleoplasm] => (nothing)
   rate = scale_parameter * k_output_species_5357525 * species_5357525
27. Degredate the output species of the pathway: species_6806601: p-S15,S20-TP53 Tetramer:DDB2 Gene [nucleoplasm] => (nothing)
   rate = scale_parameter * k_output_species_6806601 * species_6806601
28. Degredate the output species of the pathway: species_6797713: BRCA1, ATR, FANCD2, FANCI, ATM, MDC1, CHEK1, RAD51D [nucleoplasm] => (nothing)
   rate = scale_parameter * k_output_species_6797713 * species_6797713
29. Degredate the output species of the pathway: species_5357527: PMS2 [nucleoplasm] => (nothing)
   rate = scale_parameter * k_output_species_5357527 * species_5357527
30. Degredate the output species of the pathway: species_53491: DDB2 [nucleoplasm] => (nothing)
   rate = scale_parameter * k_output_species_53491 * species_53491
31. Degredate the output species of the pathway: species_113582: ADP [nucleoplasm] => (nothing)
   rate = scale_parameter * k_output_species_113582 * species_113582
32. Degredate the output species of the pathway: species_6797602: CCNK:CDK12:CDK12-Phosphorylated Elongation Complex at DNA repair genes [nucleoplasm] => (nothing)
   rate = scale_parameter * k_output_species_6797602 * species_6797602
33. Create input species of the pathway: species_6797615: (nothing) => DNA repair genes regulated by CDK12 [nucleoplasm]
   rate = scale_parameter * k_input_species_6797615
34. Create input species of the pathway: species_3222171: (nothing) => p-S15,S20-TP53 Tetramer [nucleoplasm]
   rate = scale_parameter * k_input_species_3222171
35. Create input species of the pathway: species_6797611: (nothing) => Elongation Complex at DNA Repair Genes [nucleoplasm]
   rate = scale_parameter * k_input_species_6797611
36. Create input species of the pathway: species_6797012: (nothing) => CDK12 [nucleoplasm]
   rate = scale_parameter * k_input_species_6797012
37. Create input species of the pathway: species_6796652: (nothing) => CCNK Gene [nucleoplasm]
   rate = scale_parameter * k_input_species_6796652
38. Create input species of the pathway: species_29358: (nothing) => ATP [nucleoplasm]
   rate = scale_parameter * k_input_species_29358
39. Create input species of the pathway: species_6797014: (nothing) => CDK13 [nucleoplasm]
   rate = scale_parameter * k_input_species_6797014
40. Create input species of the pathway: species_6806560: (nothing) => AP-1 [nucleoplasm]
   rate = scale_parameter * k_input_species_6806560
41. Create input species of the pathway: species_6806585: (nothing) => MLH1 Gene [nucleoplasm]
   rate = scale_parameter * k_input_species_6806585
42. Create input species of the pathway: species_6806576: (nothing) => PMS2 Gene [nucleoplasm]
   rate = scale_parameter * k_input_species_6806576
43. Create input species of the pathway: species_6806593: (nothing) => FANCC Gene [nucleoplasm]
   rate = scale_parameter * k_input_species_6806593
44. Create input species of the pathway: species_6806564: (nothing) => MSH2 Gene [nucleoplasm]
   rate = scale_parameter * k_input_species_6806564
45. Create input species of the pathway: species_6806606: (nothing) => DDB2 Gene [nucleoplasm]
   rate = scale_parameter * k_input_species_6806606

Rules and equations
- d(get_time)/dt = 1
- d(avg_species_6806606)/dt = (species_6806606 - avg_species_6806606) / (get_time + 1e-06)
- d(avg_species_6797614)/dt = (species_6797614 - avg_species_6797614) / (get_time + 1e-06)
- d(avg_species_6806593)/dt = (species_6806593 - avg_species_6806593) / (get_time + 1e-06)
- d(avg_species_6806576)/dt = (species_6806576 - avg_species_6806576) / (get_time + 1e-06)
- d(avg_species_6806560)/dt = (species_6806560 - avg_species_6806560) / (get_time + 1e-06)
- d(avg_species_6806564)/dt = (species_6806564 - avg_species_6806564) / (get_time + 1e-06)
- d(avg_species_6806585)/dt = (species_6806585 - avg_species_6806585) / (get_time + 1e-06)
- d(avg_species_6796619)/dt = (species_6796619 - avg_species_6796619) / (get_time + 1e-06)
- d(avg_species_6797014)/dt = (species_6797014 - avg_species_6797014) / (get_time + 1e-06)
- d(avg_species_6796652)/dt = (species_6796652 - avg_species_6796652) / (get_time + 1e-06)
- d(avg_species_6797095)/dt = (species_6797095 - avg_species_6797095) / (get_time + 1e-06)
- d(avg_species_6797012)/dt = (species_6797012 - avg_species_6797012) / (get_time + 1e-06)
- d(avg_species_6797611)/dt = (species_6797611 - avg_species_6797611) / (get_time + 1e-06)
- d(avg_species_29358)/dt = (species_29358 - avg_species_29358) / (get_time + 1e-06)
- d(avg_species_6797615)/dt = (species_6797615 - avg_species_6797615) / (get_time + 1e-06)
- d(avg_species_3222171)/dt = (species_3222171 - avg_species_3222171) / (get_time + 1e-06)
- d(avg_species_6796650)/dt = (species_6796650 - avg_species_6796650) / (get_time + 1e-06)
- d(avg_species_6806590)/dt = (species_6806590 - avg_species_6806590) / (get_time + 1e-06)
- d(avg_species_6797094)/dt = (species_6797094 - avg_species_6797094) / (get_time + 1e-06)
- d(avg_species_6806584)/dt = (species_6806584 - avg_species_6806584) / (get_time + 1e-06)
- d(avg_species_419530)/dt = (species_419530 - avg_species_419530) / (get_time + 1e-06)
- d(avg_species_6806574)/dt = (species_6806574 - avg_species_6806574) / (get_time + 1e-06)
- d(avg_species_912495)/dt = (species_912495 - avg_species_912495) / (get_time + 1e-06)
- d(avg_species_6806565)/dt = (species_6806565 - avg_species_6806565) / (get_time + 1e-06)
- d(avg_species_5357525)/dt = (species_5357525 - avg_species_5357525) / (get_time + 1e-06)
- d(avg_species_6806601)/dt = (species_6806601 - avg_species_6806601) / (get_time + 1e-06)
- d(avg_species_6797713)/dt = (species_6797713 - avg_species_6797713) / (get_time + 1e-06)
- d(avg_species_5357527)/dt = (species_5357527 - avg_species_5357527) / (get_time + 1e-06)
- d(avg_species_53491)/dt = (species_53491 - avg_species_53491) / (get_time + 1e-06)
- d(avg_species_113582)/dt = (species_113582 - avg_species_113582) / (get_time + 1e-06)
- d(avg_species_6797602)/dt = (species_6797602 - avg_species_6797602) / (get_time + 1e-06)

Parameters
scale_parameter = 1; k_output_species_6796650 = 1; k_output_species_6806590 = 1; k_output_species_6797094 = 1; k_output_species_6806584 = 1; k_output_species_419530 = 1; k_output_species_6806574 = 1; k_output_species_912495 = 1; k_output_species_6806565 = 1; k_output_species_5357525 = 1; k_output_species_6806601 = 1; k_output_species_6797713 = 1
k_output_species_5357527 = 1; k_output_species_53491 = 1; k_output_species_113582 = 1; k_output_species_6797602 = 1; k_input_species_6797615 = 1e-07; k_input_species_3222171 = 1e-07; k_input_species_6797611 = 1e-07; k_input_species_6797012 = 1e-07; k_input_species_6796652 = 1e-07; k_input_species_29358 = 1e-07; k_input_species_6797014 = 1e-07; k_input_species_6806560 = 1e-07
k_input_species_6806585 = 1e-07; k_input_species_6806576 = 1e-07; k_input_species_6806593 = 1e-07; k_input_species_6806564 = 1e-07; k_input_species_6806606 = 1e-07; k_forcat_reaction_6806392 = 1; k_activator_modifierspeciesreference_6806392_positiveregulator_6806584 = 1; k_forcat_reaction_6797606 = 1; k_activator_modifierspeciesreference_6797606_catalyst_6797614 = 1; k_forcat_reaction_6806405 = 1; k_activator_modifierspeciesreference_6806405_positiveregulator_6806574 = 1; k_forcat_reaction_6806408 = 1
k_forcat_reaction_6806417 = 1; k_forcat_reaction_6806394 = 1; k_activator_modifierspeciesreference_6806394_positiveregulator_6806565 = 1; k_forcat_reaction_6796647 = 1; k_activator_modifierspeciesreference_6796647_positiveregulator_6796650 = 1; k_forcat_reaction_6806413 = 1; k_forcat_reaction_6797100 = 1; k_forcat_reaction_6806412 = 1; k_forcat_reaction_6796649 = 1; k_forcat_reaction_6797090 = 1; k_forcat_reaction_6797616 = 1; k_forcat_reaction_6806419 = 1
k_forcat_reaction_6797712 = 1; k_activator_modifierspeciesreference_6797712_positiveregulator_6797602 = 1; k_forcat_reaction_6806423 = 1; k_activator_modifierspeciesreference_6806423_positiveregulator_6806601 = 1; k_forcat_reaction_6806425 = 1; k_activator_modifierspeciesreference_6806425_positiveregulator_6806590 = 1; get_time (Auxiliary variable used in place of time due to naming restrictions) = 0